Receptor: GABRA2+GABRB3+GABRG2
Organism: Homo sapiens

Ligands in cell-cell communication lists:
- GABA (made or released through SLC32A1+GAD1): listed by CellPhoneDB v5; Signaling by GABA; ligand-receptor
- GABA (made or released through SLC32A1+GAD2): listed by CellPhoneDB v5; Signaling by GABA; ligand-receptor
- GABA (made or released through SLC6A1+GAD1): listed by CellPhoneDB v5; Signaling by GABA; ligand-receptor
- GABA (made or released through SLC6A1+GAD2): listed by CellPhoneDB v5; Signaling by GABA; ligand-receptor
- GABA (made or released through SLC6A11+GAD1): listed by CellPhoneDB v5; Signaling by GABA; ligand-receptor
- GABA (made or released through SLC6A11+GAD2): listed by CellPhoneDB v5; Signaling by GABA; ligand-receptor
- GABA (made or released through SLC6A12+GAD1): listed by CellPhoneDB v5; Signaling by GABA; ligand-receptor
- GABA (made or released through SLC6A12+GAD2): listed by CellPhoneDB v5; Signaling by GABA; ligand-receptor
- GABA (made or released through SLC6A13+GAD1): listed by CellPhoneDB v5; Signaling by GABA; ligand-receptor
- GABA (made or released through SLC6A13+GAD2): listed by CellPhoneDB v5; Signaling by GABA; ligand-receptor
- GABA (made or released through SLC6A6+GAD1): listed by CellPhoneDB v5; Signaling by GABA; ligand-receptor
- GABA (made or released through SLC6A6+GAD2): listed by CellPhoneDB v5; Signaling by GABA; ligand-receptor
- GABA (made or released through SLC6A8+GAD1): listed by CellPhoneDB v5; Signaling by GABA; ligand-receptor
- GABA (made or released through SLC6A8+GAD2): listed by CellPhoneDB v5; Signaling by GABA; ligand-receptor
- GAD1+SLC32A1: listed by OmniPath ligrecextra; PMID 23038269, 34417930
- GAD1+SLC6A1: listed by OmniPath ligrecextra; PMID 23038269, 34417930
- GAD1+SLC6A11: listed by OmniPath ligrecextra; PMID 23038269, 34417930
- GAD1+SLC6A12: listed by OmniPath ligrecextra; PMID 23038269, 34417930
- GAD1+SLC6A13: listed by OmniPath ligrecextra; PMID 23038269, 34417930
- GAD1+SLC6A6: listed by OmniPath ligrecextra; PMID 23038269, 34417930
- GAD1+SLC6A8: listed by OmniPath ligrecextra; PMID 23038269, 34417930
- GAD2+SLC32A1: listed by OmniPath ligrecextra; PMID 23038269, 34417930
- GAD2+SLC6A1: listed by OmniPath ligrecextra; PMID 23038269, 34417930
- GAD2+SLC6A11: listed by OmniPath ligrecextra; PMID 23038269, 34417930
- GAD2+SLC6A12: listed by OmniPath ligrecextra; PMID 23038269, 34417930
- GAD2+SLC6A13: listed by OmniPath ligrecextra; PMID 23038269, 34417930
- GAD2+SLC6A6: listed by OmniPath ligrecextra; PMID 23038269, 34417930
- GAD2+SLC6A8: listed by OmniPath ligrecextra; PMID 23038269, 34417930
- SLC32A1+GAD1: listed by CellChatDB v2; GABA-A signalling; non-protein signaling; PMID 34417930, 23038269
- SLC32A1+GAD2: listed by CellChatDB v2; GABA-A signalling; non-protein signaling; PMID 34417930, 23038269
- SLC6A1+GAD1: listed by CellChatDB v2; GABA-A signalling; non-protein signaling; PMID 34417930, 23038269
- SLC6A1+GAD2: listed by CellChatDB v2; GABA-A signalling; non-protein signaling; PMID 34417930, 23038269
- SLC6A11+GAD1: listed by CellChatDB v2; GABA-A signalling; non-protein signaling; PMID 34417930, 23038269
- SLC6A11+GAD2: listed by CellChatDB v2; GABA-A signalling; non-protein signaling; PMID 34417930, 23038269
- SLC6A12+GAD1: listed by CellChatDB v2; GABA-A signalling; non-protein signaling; PMID 34417930, 23038269
- SLC6A12+GAD2: listed by CellChatDB v2; GABA-A signalling; non-protein signaling; PMID 34417930, 23038269
- SLC6A13+GAD1: listed by CellChatDB v2; GABA-A signalling; non-protein signaling; PMID 34417930, 23038269
- SLC6A13+GAD2: listed by CellChatDB v2; GABA-A signalling; non-protein signaling; PMID 34417930, 23038269
- SLC6A6+GAD1: listed by CellChatDB v2; GABA-A signalling; non-protein signaling; PMID 34417930, 23038269
- SLC6A6+GAD2: listed by CellChatDB v2; GABA-A signalling; non-protein signaling; PMID 34417930, 23038269
- SLC6A8+GAD1: listed by CellChatDB v2; GABA-A signalling; non-protein signaling; PMID 34417930, 23038269
- SLC6A8+GAD2: listed by CellChatDB v2; GABA-A signalling; non-protein signaling; PMID 34417930, 23038269